CDC55 (SGD:S000003158)
Organism: Saccharomyces cerevisiae S288C
Type: Gene Ontology causal activity model

Annotated activities:
- CDC55 acts in regulation of mitotic cell cycle spindle assembly checkpoint (occurs in nucleus; input CDC20) [mutant phenotype: PMID 23886942]
- CDC55 acts in microautophagy [mutant phenotype: PMID 32029270]
- CDC55 acts in homologous chromosome segregation (part of achiasmate meiosis I) [genetic interaction: PMID 27455870]
- CDC55 acts in positive regulation of protein localization to membrane [mutant phenotype: PMID 32029270]
- CDC55 acts in positive regulation of transcription by transcription factor localization (part of cellular hyperosmotic salinity response; input MSN2) [mutant phenotype: PMID 23275436]
- CDC55 acts in positive regulation of transcription by transcription factor localization (input HSP12) [mutant phenotype: PMID 23275436]
- CPX-1856 acts occurs in cytosol [direct assay: PMID 40891445]
- CPX-1857 acts occurs in cytosol [sequence similarity: PMID 40891445]
- CPX-1858 acts occurs in cytosol [sequence similarity: PMID 40891445]
- CPX-1859 acts occurs in cytosol [sequence similarity: PMID 40891445]
- CDC55 acts in regulation of mitotic cell cycle spindle assembly checkpoint [mutant phenotype: PMID 27191586]
- CDC55 acts in mitotic G2/M transition checkpoint [genetic interaction: PMID 20980617]
- CDC55 acts in positive regulation of G2/M transition of mitotic cell cycle [mutant phenotype: PMID 21536748]
- CDC55 acts in positive regulation of protein localization to nucleus (part of cellular hyperosmotic salinity response; input MSN2; input MSN4) [mutant phenotype: PMID 23275436]
- CDC55 acts in positive regulation of transcription by transcription factor localization (input PGM2) [mutant phenotype: PMID 23275436]
- CDC55 acts in negative regulation of exit from mitosis [mutant phenotype: PMID 16314395]
- CDC55 acts in positive regulation of autophagosome assembly [genetic interaction: PMID 27973551]
- CDC55 acts in positive regulation of transcription by transcription factor localization (input CTT1) [mutant phenotype: PMID 23275436]
- CDC55 has protein phosphatase regulator activity [genetic interaction: PMID 17550305]
Other statements:
- CDC55 (located in cellular bud neck) [direct assay: PMID 12388751]
- CDC55 (located in cellular bud tip) [direct assay: PMID 12388751]
- CDC55 (located in cytoplasm) [direct assay: PMID 21536748]
- CDC55 (located in fungal-type vacuole membrane) [direct assay: PMID 12388751]
- CDC55 (located in mating projection tip) [direct assay: PMID 12388751]
- CDC55 (located in nucleus) [direct assay: PMID 12388751]
- CDC55 (part of protein phosphatase type 2A complex) [mutant phenotype: PMID 8600023]